GID8: pathway-derived functional interactions
Reactome functional interaction network. Organism: Homo sapiens.

GID8 acts on [catalysis] LDHA, PKM, RPS27A, UBA52, UBB, UBC.
GID8 is functionally linked, without direction, to [same complex] ARMC8, GID4, MAEA, MKLN1, RANBP9, RMND5A, RMND5B, WDR26.